Reaction: 3 H(+) (MNXM1) + W-carboxy leukotriene B4 (MNXM22450) + NADPH (MNXM738702) = 20-COOH-10,11-dihydro-LTB4 (MNXM35482) + NADP(+) (MNXM5)
Mass and charge balanced.

The same reaction in each source database:
- BiGG: Nicotinamide adenine dinucleotide phosphate + 20-COOH-10,11-dihydro-LTB4 = H+ + Nicotinamide adenine dinucleotide phosphate - reduced + W-carboxy leukotriene B4
- VMH: h + Nicotinamide adenine dinucleotide phosphate - reduced + w-carboxy leukotriene B4 => Nicotinamide adenine dinucleotide phosphate + 20-COOH-10,11-dihydro-LTB4

Names: Carbonyl Reductase (NADPH)

Source identifiers: BiGG RE3597C, BiGG RE3597M, BiGG RE3597X, VMH RE3597C, VMH RE3597M, VMH RE3597X
MetaNetX MNXR103987
